Plata2010_P_falciparum_iTH366 (BioModels MODEL1007060000): AminoAcids LeuIleValMetabolism
Organism: Plasmodium falciparum
10 reactions and 11 genes.

- H2O_H2O + S 3 Hydroxyisobutyryl CoA -> 3-Hydroxy-2-methylpropanoate_C4H7O3 + Coenzyme A + 2 H_H in the cytosol. 3-hydroxyisobutyryl-CoA_hydrolase (EC 3.1.2.4), encoded by PFL1940w.
- 2 Oxoglutarate + L Isoleucine <-> S 3 Methyl 2 oxopentanoate + L Glutamate in the cytosol. branched-chain-amino-acid_transaminase (EC 2.6.1.42), encoded by PF14_0557.
- 2 Oxoglutarate + L Leucine <-> 4 Methyl 2 oxopentanoate + L Glutamate in the cytosol. branched-chain-amino-acid_transaminase (EC 2.6.1.42), encoded by PF14_0557.
- 2 Oxoglutarate + L Valine <-> 3 Methyl 2 oxobutanoate + L Glutamate in the cytosol. branched-chain-amino-acid_transaminase (EC 2.6.1.42), encoded by PF14_0557.
- ATP_C10H12N5O13P3 + L Isoleucine + tRNA Ile R -> AMP_C10H12N5O7P + L Isoleucyl tRNA Ile + Diphosphate_HO7P2 in the cytosol. Isoleucine-tRNA_ligase (EC 6.1.1.5), encoded by PF13_0179.
- ATP_C10H12N5O13P3 + L Leucine + tRNA Leu R -> AMP_C10H12N5O7P + L Leucyl tRNA Leu + Diphosphate_HO7P2 in the cytosol. Leucine-tRNA_ligase (EC 6.1.1.4), encoded by (PF08_0011) or (PFF1095w).
- 4 Methyl 2 oxopentanoate + Coenzyme A + Nicotinamide adenine dinucleotide <-> CO2_CO2 + sovaleryl-CoA_C26H40N7O17P3S + Nicotinamide adenine dinucleotide reduced in the mitochondria. OIVD1_mt (EC 1.2.4.4, 2.3.1.168, 1.8.1.4, 1.2.1.25), encoded by (PFE0225w) and (PFC0170c) and ((PF08_0066) or (PFL1550w)).
- 3 Methyl 2 oxobutanoate + Coenzyme A + Nicotinamide adenine dinucleotide -> CO2_CO2 + sobutyryl-CoA_C25H38N7O17P3S + Nicotinamide adenine dinucleotide reduced in the mitochondria. OIVD2_mt (EC 1.2.4.4, 2.3.1.168, 1.8.1.4, 1.2.1.25), encoded by (PFE0225w) and (PFC0170c) and ((PF08_0066) or (PFL1550w)).
- S 3 Methyl 2 oxopentanoate + Coenzyme A + Nicotinamide adenine dinucleotide -> 2-Methylbutanoyl-CoA_C26H40N7O17P3S + CO2_CO2 + Nicotinamide adenine dinucleotide reduced in the mitochondria. OIVD3_mt (EC 1.2.4.4, 2.3.1.168, 1.8.1.4, 1.2.1.25), encoded by (PFE0225w) and (PFC0170c) and ((PF08_0066) or (PFL1550w)).
- ATP_C10H12N5O13P3 + tRNA Val R + L Valine -> AMP_C10H12N5O7P + Diphosphate_HO7P2 + L Valyl tRNA Val in the cytosol. Valine-tRNA_ligase (EC 6.1.1.9), encoded by (PF14_0589) or (PFC0470w).

Genes: PFL1940w, PF14_0557, PF13_0179, PF08_0011, PFF1095w, PFE0225w, PFC0170c, PF08_0066, PFL1550w, PF14_0589, PFC0470w